Reaction: N-acetyl-D-glucosamine (MNXM1105935) + a non glycosylated sugar acceptor (MNXM147023) = an N-acetyl-alpha-D-glucosaminyl derivative (MNXM63426) + H2O (WATER)
Not balanced or not checked.

The same reaction in each source database:
- MetaCyc: an N-acetyl-alpha-D-glucosaminide + H2O => N-acetyl-D-glucosamine + a non glycosylated sugar acceptor

Names: alpha-N-acetylglucosaminidase
EC numbers: 3.2.1.50 (alpha-N-acetylglucosaminidase)
Source identifiers: MetaCyc 3.2.1.50-RXN
MetaNetX MNXR115379
